MNXR130803: glucose oxidase

Reaction: D-xylono-1,5-lactone + H2O2 = aldehydo-D-xylose + O2
Mass and charge balanced.
EC numbers: 1.1.3.4 (glucose oxidase)

The same reaction in each source database:
- SABIO-RK 11802: O2 + D-Xylose = H2O2 + D-Xylonolactone
